# (-)-Methallenestrilphenol
KEGG compound C15153
Also called: (-)-3-(6-Hydroxy-2-naphthyl)-2,2-dimethylpentanoic acid; (-)-beta-Ethyl-6-hydroxy-alpha,alpha-dimethyl-2-naphthalenepropanoic acid

## Properties
- Formula: C17H20O3
- Exact mass: 272.1412
- Mol weight: 272.3389

## Cross-references
- PubChem: 17396150
- ChEBI: 79671
